Pathway: methanogenesis from CO(2)
Organism: Methanopyrus kandleri (strain AV19 / DSM 6324 / JCM 9639 / NBRC 100938)

Class: One-carbon metabolism

Sub-pathway: 5,10-methenyl-5,6,7,8-tetrahydromethanopterin from CO(2)
Step 1 of 3: Tungsten-containing formylmethanofuran dehydrogenase 2 subunit G, gene fwdG (MK1525), UniProt Q49611, EC 1.2.7.12
  N-formylmethanofuran + 2 oxidized [2Fe-2S]-[ferredoxin] + H2O = methanofuran + 2 reduced [2Fe-2S]-[ferredoxin] + CO2 + H(+) [RHEA:19841]
  Cofactors: [4Fe-4S] cluster
  Regulation: Not inactivated by cyanide.
  Function: Catalyzes the reversible oxidation of CO(2) and methanofuran (MFR) to N-formylmethanofuran (CHO-MFR). This enzyme is oxygen-labile. May function as an electron transfer protein.
Step 2 of 3: Formylmethanofuran--tetrahydromethanopterin formyltransferase, gene ftr (MK0116), UniProt Q49610, EC 2.3.1.101
  N-formylmethanofuran + 5,6,7,8-tetrahydromethanopterin + H(+) = N(5)-formyl-5,6,7,8-tetrahydromethanopterin + methanofuran [RHEA:18061] PMID:11054114, PMID:1483480, PMID:7601152
  Regulation: Requires high salt concentrations for activity and thermostability; 1.5-1.8 M KH(2)PO(4) stimulates activity while stabilizing the enzyme.
  Location: Cytoplasm
  Function: Catalyzes the reversible transfer of a formyl group from formylmethanofuran (formyl-MFR) to tetrahydromethanopterin (H(4)MPT) to produce 5-formyl tetrahydromethanopterin (5-formyl-H(4)MPT) and methanofuran (MFR) (By similarity) (PubMed:11054114, PubMed:1483480, PubMed:7601152). Acts via a ternary-complex mechanism. Uses N-furfurylformamide much less efficiently, does not use N-methylformamide or formamide (PubMed:11054114, PubMed:1483480, PubMed:7601152). Protein overexpressed in E.coli has very similar properties to enzyme purified from M.kandleri (PubMed:7601152).
  Evidence for the pathway: curator inference (PMID:1483480)
Step 3 of 3: Methenyltetrahydromethanopterin cyclohydrolase, gene mch (MK0625), UniProt P94954, EC 3.5.4.27
  5,10-methenyl-5,6,7,8-tetrahydromethanopterin + H2O = N(5)-formyl-5,6,7,8-tetrahydromethanopterin + H(+) [RHEA:19053]
  Location: Cytoplasm

Sub-pathway: 5,10-methylene-5,6,7,8-tetrahydromethanopterin from 5,10-methenyl-5,6,7,8-tetrahydromethanopterin (coenzyme F420 route)
Step 1 of 1: F420-dependent methylenetetrahydromethanopterin dehydrogenase, gene mtd (MK0011), UniProt P94951, EC 1.5.98.1
  5,10-methylenetetrahydromethanopterin + oxidized coenzyme F420-(gamma-L-Glu)(n) + 2 H(+) = 5,10-methenyl-5,6,7,8-tetrahydromethanopterin + reduced coenzyme F420-(gamma-L-Glu)(n) [RHEA:16721]
  Regulation: Strictly dependent on the presence of salts for activity.
  Function: Catalyzes the reversible reduction of methenyl-H(4)MPT(+) to methylene-H(4)MPT.

Sub-pathway: 5,10-methylene-5,6,7,8-tetrahydromethanopterin from 5,10-methenyl-5,6,7,8-tetrahydromethanopterin (hydrogen route)
Step 1 of 1: 5,10-methenyltetrahydromethanopterin hydrogenase, gene hmd (MK0013), UniProt Q02394, EC 1.12.98.2
  5,10-methenyl-5,6,7,8-tetrahydromethanopterin + H2 <=> 5,10-methylenetetrahydromethanopterin + H(+) [RHEA:20017] PMID:1772345
  Regulation: Activity requires salt; 100 mM potassium phosphate, potassium chloride, and sodium chloride are equally effective.
  Function: Catalyzes the reversible reduction of methenyl-H(4)MPT(+) to methylene-H(4)MPT.
  Evidence for the pathway: experimental (PMID:1772345)

Sub-pathway: methyl-coenzyme M from 5,10-methylene-5,6,7,8-tetrahydromethanopterin
Step 1 of 2: 5,10-methylenetetrahydromethanopterin reductase, gene mer (MK0524), UniProt Q8TXY4, EC 1.5.98.2
  5-methyl-5,6,7,8-tetrahydromethanopterin + oxidized coenzyme F420-(gamma-L-Glu)(n) + H(+) = 5,10-methylenetetrahydromethanopterin + reduced coenzyme F420-(gamma-L-Glu)(n) [RHEA:21144] PMID:1953299
  Regulation: Requires the presence of relatively high concentrations of either sulfate or phosphate for maximal activity.
  Location: Cytoplasm
  Function: Catalyzes the reversible reduction of methylene-H(4)MPT to methyl-H(4)MPT.
  Evidence for the pathway: experimental (PMID:1953299)
Step 2 of 2: Tetrahydromethanopterin S-methyltransferase subunit A, gene mtrA (MK0660), UniProt O32867, EC 7.2.1.4
  5-methyl-5,6,7,8-tetrahydromethanopterin + coenzyme M + 2 Na(+)(in) = 5,6,7,8-tetrahydromethanopterin + methyl-coenzyme M + 2 Na(+)(out) [RHEA:53492]
  Cofactors: 5-hydroxybenzimidazolylcob(I)amide
  Location: Cell membrane; Single-pass membrane protein
  Evidence for the pathway: by sequence model
Step 2 of 2: Tetrahydromethanopterin S-methyltransferase subunit B, gene mtrB (MK0659), UniProt O32866, EC 7.2.1.4
  5-methyl-5,6,7,8-tetrahydromethanopterin + coenzyme M + 2 Na(+)(in) = 5,6,7,8-tetrahydromethanopterin + methyl-coenzyme M + 2 Na(+)(out) [RHEA:53492]
  Location: Cell membrane; Single-pass membrane protein
  Function: Part of a complex that catalyzes the formation of methyl-coenzyme M and tetrahydromethanopterin from coenzyme M and methyl-tetrahydromethanopterin. This is an energy-conserving, sodium-ion translocating step.
Step 2 of 2: Tetrahydromethanopterin S-methyltransferase subunit C, gene mtrC (MK0658), UniProt O32865, EC 7.2.1.4
  5-methyl-5,6,7,8-tetrahydromethanopterin + coenzyme M + 2 Na(+)(in) = 5,6,7,8-tetrahydromethanopterin + methyl-coenzyme M + 2 Na(+)(out) [RHEA:53492]
  Location: Cell membrane; Multi-pass membrane protein
  Function: Part of a complex that catalyzes the formation of methyl-coenzyme M and tetrahydromethanopterin from coenzyme M and methyl-tetrahydromethanopterin. This is an energy-conserving, sodium-ion translocating step.
Step 2 of 2: Tetrahydromethanopterin S-methyltransferase subunit D, gene mtrD (MK0657), UniProt O32864, EC 7.2.1.4
  5-methyl-5,6,7,8-tetrahydromethanopterin + coenzyme M + 2 Na(+)(in) = 5,6,7,8-tetrahydromethanopterin + methyl-coenzyme M + 2 Na(+)(out) [RHEA:53492]
  Location: Cell membrane; Multi-pass membrane protein
  Function: Part of a complex that catalyzes the formation of methyl-coenzyme M and tetrahydromethanopterin from coenzyme M and methyl-tetrahydromethanopterin. This is an energy-conserving, sodium-ion translocating step.
Step 2 of 2: Tetrahydromethanopterin S-methyltransferase subunit E, gene mtrE (MK0656), UniProt Q49606, EC 7.2.1.4
  5-methyl-5,6,7,8-tetrahydromethanopterin + coenzyme M + 2 Na(+)(in) = 5,6,7,8-tetrahydromethanopterin + methyl-coenzyme M + 2 Na(+)(out) [RHEA:53492]
  Location: Cell membrane; Multi-pass membrane protein
Step 2 of 2: Tetrahydromethanopterin S-methyltransferase subunit F, gene mtrF (MK1485), UniProt Q8TVA7, EC 7.2.1.4
  5-methyl-5,6,7,8-tetrahydromethanopterin + coenzyme M + 2 Na(+)(in) = 5,6,7,8-tetrahydromethanopterin + methyl-coenzyme M + 2 Na(+)(out) [RHEA:53492]
  Location: Cell membrane; Single-pass membrane protein
  Evidence for the pathway: by sequence model
Step 2 of 2: Tetrahydromethanopterin S-methyltransferase subunit G, gene mtrG (MK0661), UniProt O32868, EC 7.2.1.4
  5-methyl-5,6,7,8-tetrahydromethanopterin + coenzyme M + 2 Na(+)(in) = 5,6,7,8-tetrahydromethanopterin + methyl-coenzyme M + 2 Na(+)(out) [RHEA:53492]
  Location: Cell membrane; Single-pass membrane protein
  Function: Part of a complex that catalyzes the formation of methyl-coenzyme M and tetrahydromethanopterin from coenzyme M and methyl-tetrahydromethanopterin. This is an energy-conserving, sodium-ion translocating step.
  Evidence for the pathway: by sequence model
Step 2 of 2: Tetrahydromethanopterin S-methyltransferase subunit H, gene mtrH (MK0662), UniProt O32869, EC 7.2.1.4
  5-methyl-5,6,7,8-tetrahydromethanopterin + coenzyme M + 2 Na(+)(in) = 5,6,7,8-tetrahydromethanopterin + methyl-coenzyme M + 2 Na(+)(out) [RHEA:53492]
  Function: Part of a complex that catalyzes the formation of methyl-coenzyme M and tetrahydromethanopterin from coenzyme M and methyl-tetrahydromethanopterin. This is an energy-conserving, sodium-ion translocating step. MtrH catalyzes the transfer of the methyl group from methyl-tetrahydromethanopterin to the corrinoid prosthetic group of MtrA.
  Evidence for the pathway: by sequence model
